# SET
Organism: Homo sapiens

Complexes listed under this subunit:
- SET x4 [PDB; PDB:2e50, PDB:9i15]
- INHAT: ANP32A, SET [Compleat; PMID 11163245]
- ProTalpha C9 complex: PTMA, SET [CORUM; PMID 29106904]
- CTFC-TAF1 complex: CTCF, SET [CORUM, Compleat; PMID 14759373]